MAGEB18: innate immunity interactions
Curated in InnateDB. Organism: Homo sapiens.

- MAGEB18 interacts with TNIP1 (physical association). pull down, T cell, embryonic kidney cell line, PMID 16189514; affinity chromatography technology, PMID 16189514